Prickle1 mouse PMID:29450535
Organism: Mus musculus
Type: Gene Ontology causal activity model
Gene products: Prickle1

Activities:
1. activity of Prickle1 [mutant phenotype: PMID 29450535]
   occurs in: eyelid [PMID 29450535]
   part of: mesenchyme development [PMID 29450535]
2. activity of Prickle1 [mutant phenotype: PMID 29450535]
   occurs in: eyelid [PMID 29450535]
   part of: programmed cell death [PMID 29450535]
3. activity of Prickle1 [mutant phenotype: PMID 29450535]
   part of: Wnt signaling pathway, planar cell polarity pathway [PMID 29450535]
4. activity of Prickle1 [mutant phenotype: PMID 29450535]
   part of: eyelid development in camera-type eye [PMID 29450535]
5. activity of Prickle1 [mutant phenotype: PMID 29450535]
   part of: cornea development in camera-type eye [PMID 29450535]
6. activity of Prickle1 [mutant phenotype: PMID 29450535]
   part of: gene expression [PMID 29450535]
7. activity of Prickle1 [mutant phenotype: PMID 29450535]
   part of: tissue homeostasis [PMID 29450535]